Possible Homo sapiens genes, matched automatically to the figure's text: ATF4

Caption: Contribution of NRF2 to metabolism in proliferating cells. Whereas NRF2 mainly contributes to antioxidant function and detoxification in normal quiescent cells, NRF2 contributes to metabolic reprogramming in proliferating cells, facilitating pentose phosphate pathway, and serine synthesis.
Paper: Metabolic features of cancer cells in NRF2 addiction status. Keito Okazaki, et al. Biophys Rev. 2020 Apr;12(2):435-441. PMC7242251, Fig. 2
Pathway figure: Contribution of NRF2 to metabolism in proliferating cells
